A KEGG ortholog group

Pathways
Plant-pathogen interaction (map04626)

Name of this ortholog: avirulence protein
KEGG ortholog K13455
Symbol: avrXccC, avrB
